1,1,3,4-tetrahydro-6-(1,2,2,2-tetrafluoro-1-(trifluoromethyl)ethyl)quinazolin-2,4-dione
Rattus norvegicus, Comparative Toxicogenomics Database, MeSH C581681

Effects on cell and tissue processes:
- 1,1,3,4-tetrahydro-6-(1,2,2,2-tetrafluoro-1-(trifluoromethyl)ethyl)quinazolin-2,4-dione affects male genitalia development, in Genitalia (PMID 30649549)
- [1,1,3,4-tetrahydro-6-(1,2,2,2-tetrafluoro-1-(trifluoromethyl)ethyl)quinazolin-2,4-dione co-treated with Dibutyl Phthalate] results in decreased male genitalia morphogenesis, in Genitalia, Male (PMID 35642937)
- 1,1,3,4-tetrahydro-6-(1,2,2,2-tetrafluoro-1-(trifluoromethyl)ethyl)quinazolin-2,4-dione affects nipple development, in Nipples (PMID 30649549)
